Pathway figure: Pathophysiological implications of C1q in neurodegenerative diseases
Paper: Emerging Roles of Complement Protein C1q in Neurodegeneration. Kyoungjoo Cho. Aging Dis. 2019 Jun;10(3):652-663. PMC6538225, F3

Caption: Pathophysiological implications of C1q in neurodegenerative diseases. C1q is involved in the pathological pathway in each neurodegenerative disease due to its role in abnormal protein aggregate clearance, astrocyte reactivation, binding and activation of microglia, or inflammatory responses. C1q in the age-dependent onset time of each neurodegenerative disease participates in regulating disease progression. AD, Alzheimer’s disease; PD, Parkinson’s disease; HD, Huntington’s disease; PrP, prion protein; DC, dendritic cell.
